MNXR142232: Biotinyl-5'-AMP:apo-[carboxylase] ligase (AMP-forming)

Reaction: biotinyl-5'-AMP (MNXM1104306) + Apo-[carboxylase] (MNXM729239) = 2 H(+) (MNXM1) + AMP (MNXM728294) + Holo-[carboxylase] (MNXM96075)
Mass and charge balanced.
Compounds:
- biotinyl-5'-AMP (MNXM1104306; chebi:62414), C20H27N7O9PS, charge -1, SMILES NC1=NC=NC2=C1N=CN2[C@@H]1O[C@H](COP(=O)([O-])OC(=O)CCCC[C@@H]2SC[C@@H]3NC(=O)N[C@@H]32)[C@@H](O)[C@H]1O
- Apo-[carboxylase] (MNXM729239; seedM:cpd12847), C7H14N3O2*2, charge 1, SMILES [*]NC(=O)[C@H](CCCC[NH3+])NC([*])=O
- H(+) (MNXM1; mnx:PROTON), H, charge 1, SMILES [H+]
- AMP (MNXM728294; chebi:456215), C10H12N5O7P, charge -2, SMILES NC1=NC=NC2=C1N=CN2[C@@H]1O[C@H](COP(=O)([O-])[O-])[C@@H](O)[C@H]1O
- Holo-[carboxylase] (MNXM96075; keggC:C06250), C17H27N5O4S*2, charge 0, SMILES [*]NC(=O)[C@H](CCCCNC(=O)CCCC[C@@H]1SCC2NC(=O)NC21)NC([*])=O
EC numbers: 6.3.4.10 (biotin--[propionyl-CoA-carboxylase (ATP-hydrolyzing)] ligase); 6.3.4.11 (biotin--[methylcrotonoyl-CoA-carboxylase] ligase); 6.3.4.15 (biotin--[biotin carboxyl-carrier protein] ligase); 6.3.4.9 (biotin--[methylmalonyl-CoA-carboxytransferase] ligase)

The same reaction in each source database:
- ModelSEED rxn06864 (Biotinyl-5'-AMP:apo-[carboxylase] ligase (AMP-forming); R05145): Biotinyl-5-AMP + Apo-[carboxylase] = AMP + 2 H+ + Holo-[carboxylase]
